Relations of Homo sapiens MIR6752 in Comparative Toxicogenomics Database, through Pathway Commons

MIR6752 is affected by toluene [PMID 28245982].